Atp6v1g3 (MGI:MGI:2450548)
GO-CAM causal activity model. Organism: Mus musculus.

Annotated activities:
- Atp6v1g3 acts causally upstream of or within proton transmembrane transport [curator inference: PMID 12527205]
- Atp6v1g3 has proton-transporting ATPase activity, rotational mechanism [direct assay: PMID 12527205]
Other statements:
- Atp6v1g3 (located in membrane) [curator inference: PMID 12527205]